lipopolysaccharide, Escherichia coli O111 B4 (part 2 of 5)
Homo sapiens, Comparative Toxicogenomics Database, MeSH C440499

- [lipopolysaccharide, Escherichia coli O111 B4 co-treated with INS protein co-treated with sodium arsenite] results in increased expression of and results in increased cleavage of GSDMD protein (PMID 34920032)
- [lipopolysaccharide, Escherichia coli O111 B4 co-treated with sodium arsenite] results in increased expression of and results in decreased ubiquitination of GSDMD protein (PMID 34920032)
- [lipopolysaccharide, Escherichia coli O111 B4 co-treated with INS protein co-treated with sodium arsenite] results in decreased phosphorylation of GSK3B protein (PMID 34920032)
- [Adenosine Triphosphate co-treated with lipopolysaccharide, Escherichia coli O111 B4] results in increased expression of HK1 protein (PMID 37001609)
- HK1 protein affects the reaction [[Adenosine Triphosphate co-treated with lipopolysaccharide, Escherichia coli O111 B4] results in increased secretion of IL1B protein] (PMID 37001609)
- HK1 protein affects the reaction [hydroxysafflor yellow A inhibits the reaction [[Adenosine Triphosphate co-treated with lipopolysaccharide, Escherichia coli O111 B4] results in increased secretion of IL1B protein]] (PMID 37001609)
- hydroxysafflor yellow A inhibits the reaction [[Adenosine Triphosphate co-treated with lipopolysaccharide, Escherichia coli O111 B4] results in increased expression of HK1 protein] (PMID 37001609)
- emodin-6-O-glucoside inhibits the reaction [lipopolysaccharide, Escherichia coli O111 B4 results in increased secretion of HMGB1 protein] (PMID 23146691)
- aspalathin inhibits the reaction [lipopolysaccharide, Escherichia coli O111 B4 results in increased expression of ICAM1 mRNA] (PMID 25655391)
- aspalathin inhibits the reaction [lipopolysaccharide, Escherichia coli O111 B4 results in increased expression of ICAM1 protein] (PMID 25655391)
- Aspirin inhibits the reaction [[lipopolysaccharide, Escherichia coli O111 B4 co-treated with IL1B protein] results in increased expression of ICAM1 protein] (PMID 14762100)
- Celecoxib inhibits the reaction [Aspirin inhibits the reaction [[lipopolysaccharide, Escherichia coli O111 B4 co-treated with IL1B protein] results in increased expression of ICAM1 protein]] (PMID 14762100)
- Celecoxib inhibits the reaction [nitroaspirin inhibits the reaction [[lipopolysaccharide, Escherichia coli O111 B4 co-treated with IL1B protein] results in increased expression of ICAM1 protein]] (PMID 14762100)
- [lipopolysaccharide, Escherichia coli O111 B4 co-treated with IL1B protein] results in increased expression of ICAM1 mRNA (PMID 14762100)
- [lipopolysaccharide, Escherichia coli O111 B4 co-treated with IL1B protein] results in increased expression of ICAM1 protein (PMID 14762100)
- lipopolysaccharide, Escherichia coli O111 B4 inhibits the reaction [lipopolysaccharide, Escherichia coli O111 B4 results in increased expression of ICAM1 mRNA] (PMID 12794122)
- Methylthiouracil inhibits the reaction [lipopolysaccharide, Escherichia coli O111 B4 results in increased expression of ICAM1 mRNA] (PMID 26298005)
- Methylthiouracil inhibits the reaction [lipopolysaccharide, Escherichia coli O111 B4 results in increased expression of ICAM1 protein] (PMID 26298005)
- N-acetyl-tyrosyl-valyl-alanyl-aspartyl chloromethyl ketone inhibits the reaction [lipopolysaccharide, Escherichia coli O111 B4 results in increased expression of ICAM1 protein] (PMID 30944281)
- Nitric Oxide deficiency inhibits the reaction [nitroaspirin inhibits the reaction [[lipopolysaccharide, Escherichia coli O111 B4 co-treated with IL1B protein] results in increased expression of ICAM1 protein]] (PMID 14762100)
- nitroaspirin inhibits the reaction [[lipopolysaccharide, Escherichia coli O111 B4 co-treated with IL1B protein] results in increased expression of ICAM1 mRNA] (PMID 14762100)
- nitroaspirin inhibits the reaction [[lipopolysaccharide, Escherichia coli O111 B4 co-treated with IL1B protein] results in increased expression of ICAM1 protein] (PMID 14762100)
- nothofagin inhibits the reaction [lipopolysaccharide, Escherichia coli O111 B4 results in increased expression of ICAM1 mRNA] (PMID 25655391)
- nothofagin inhibits the reaction [lipopolysaccharide, Escherichia coli O111 B4 results in increased expression of ICAM1 protein] (PMID 25655391)
- pelargonidin inhibits the reaction [lipopolysaccharide, Escherichia coli O111 B4 results in increased expression of ICAM1 mRNA] (PMID 30753810)
- pelargonidin inhibits the reaction [lipopolysaccharide, Escherichia coli O111 B4 results in increased expression of ICAM1 protein] (PMID 30753810)
- Polymyxin B inhibits the reaction [lipopolysaccharide, Escherichia coli O111 B4 results in increased expression of ICAM1 protein] (PMID 30944281)
- RIGI protein affects the reaction [lipopolysaccharide, Escherichia coli O111 B4 results in increased expression of ICAM1 mRNA] (PMID 27183587)
- Butyric Acid affects the reaction [[lipopolysaccharide, Escherichia coli O111 B4 co-treated with IFNG protein] results in increased secretion of IL1B protein] (PMID 33130239)
- Butyric Acid promotes the reaction [[lipopolysaccharide, Escherichia coli O111 B4 co-treated with IFNG protein] results in increased secretion of TNF protein] (PMID 33130239)
- [Gallic Acid co-treated with Butyric Acid co-treated with verbascose] affects the reaction [[lipopolysaccharide, Escherichia coli O111 B4 co-treated with IFNG protein] results in increased secretion of IL1B protein] (PMID 33130239)
- Gallic Acid inhibits the reaction [[lipopolysaccharide, Escherichia coli O111 B4 co-treated with IFNG protein] results in increased secretion of IL1B protein] (PMID 33130239)
- [IFNG protein co-treated with IL1A protein co-treated with TNF protein co-treated with lipopolysaccharide, Escherichia coli O111 B4] results in increased susceptibility to Clarithromycin (PMID 19362101)
- [IFNG protein co-treated with IL1A protein co-treated with TNF protein co-treated with lipopolysaccharide, Escherichia coli O111 B4] results in increased susceptibility to nefazodone (PMID 19362101)
- [IFNG protein co-treated with IL1A protein co-treated with TNF protein co-treated with lipopolysaccharide, Escherichia coli O111 B4] results in increased susceptibility to nimesulide (PMID 19362101)
- [IFNG protein co-treated with IL1A protein co-treated with TNF protein co-treated with lipopolysaccharide, Escherichia coli O111 B4] results in increased susceptibility to trovafloxacin (PMID 19362101)
- [IFNG protein co-treated with lipopolysaccharide, Escherichia coli O111 B4] results in increased expression of NOS2 protein (PMID 19549798)
- IFNG protein inhibits the reaction [lipopolysaccharide, Escherichia coli O111 B4 inhibits the reaction [lipopolysaccharide, Escherichia coli O111 B4 results in increased expression of TNF protein]] (PMID 29126656)
- IFNG protein promotes the reaction [lipopolysaccharide, Escherichia coli O111 B4 inhibits the reaction [lipopolysaccharide, Escherichia coli O111 B4 results in increased expression of IL10 protein]] (PMID 29126656)
- [lipopolysaccharide, Escherichia coli O111 B4 co-treated with IFNG protein] results in increased secretion of IL1B protein (PMID 33130239)
- [lipopolysaccharide, Escherichia coli O111 B4 co-treated with IFNG protein] results in increased secretion of TNF protein (PMID 33130239)
- MAPK14 protein affects the reaction [pterostilbene inhibits the reaction [[TNF protein co-treated with IFNG protein co-treated with lipopolysaccharide, Escherichia coli O111 B4] results in increased expression of NOS2 protein]] (PMID 19549798)
- MAPK14 protein affects the reaction [pterostilbene inhibits the reaction [[TNF protein co-treated with IFNG protein co-treated with lipopolysaccharide, Escherichia coli O111 B4] results in increased expression of PTGS2 protein]] (PMID 19549798)
- MAPK14 protein affects the reaction [[TNF protein co-treated with IFNG protein co-treated with lipopolysaccharide, Escherichia coli O111 B4] results in increased expression of NOS2 protein] (PMID 19549798)
- MAPK14 protein affects the reaction [[TNF protein co-treated with IFNG protein co-treated with lipopolysaccharide, Escherichia coli O111 B4] results in increased expression of PTGS2 protein] (PMID 19549798)
- pterostilbene inhibits the reaction [[TNF protein co-treated with IFNG protein co-treated with lipopolysaccharide, Escherichia coli O111 B4] results in increased expression of IL1B mRNA] (PMID 19549798)
- pterostilbene inhibits the reaction [[TNF protein co-treated with IFNG protein co-treated with lipopolysaccharide, Escherichia coli O111 B4] results in increased expression of NOS2 mRNA] (PMID 19549798)
- pterostilbene inhibits the reaction [[TNF protein co-treated with IFNG protein co-treated with lipopolysaccharide, Escherichia coli O111 B4] results in increased expression of NOS2 protein] (PMID 19549798)
- pterostilbene inhibits the reaction [[TNF protein co-treated with IFNG protein co-treated with lipopolysaccharide, Escherichia coli O111 B4] results in increased expression of PTGS2 mRNA] (PMID 19549798)
- pterostilbene inhibits the reaction [[TNF protein co-treated with IFNG protein co-treated with lipopolysaccharide, Escherichia coli O111 B4] results in increased expression of PTGS2 protein] (PMID 19549798)
- Resveratrol inhibits the reaction [[TNF protein co-treated with IFNG protein co-treated with lipopolysaccharide, Escherichia coli O111 B4] results in increased expression of NOS2 protein] (PMID 19549798)
- Resveratrol inhibits the reaction [[TNF protein co-treated with IFNG protein co-treated with lipopolysaccharide, Escherichia coli O111 B4] results in increased expression of PTGS2 protein] (PMID 19549798)
- [TNF protein co-treated with IFNG protein co-treated with lipopolysaccharide, Escherichia coli O111 B4] results in decreased expression of NFKBIA protein (PMID 19549798)
- [TNF protein co-treated with IFNG protein co-treated with lipopolysaccharide, Escherichia coli O111 B4] results in increased activity of MAPK1 protein (PMID 19549798)
- [TNF protein co-treated with IFNG protein co-treated with lipopolysaccharide, Escherichia coli O111 B4] results in increased activity of MAPK3 protein (PMID 19549798)
- [TNF protein co-treated with IFNG protein co-treated with lipopolysaccharide, Escherichia coli O111 B4] results in increased degradation of NFKBIA protein (PMID 19549798)
- [TNF protein co-treated with IFNG protein co-treated with lipopolysaccharide, Escherichia coli O111 B4] results in increased degradation of STAT1 protein modified form (PMID 19549798)
- [TNF protein co-treated with IFNG protein co-treated with lipopolysaccharide, Escherichia coli O111 B4] results in increased degradation of STAT3 protein modified form (PMID 19549798)
- [TNF protein co-treated with IFNG protein co-treated with lipopolysaccharide, Escherichia coli O111 B4] results in increased expression of IL1B mRNA (PMID 19549798)
- [TNF protein co-treated with IFNG protein co-treated with lipopolysaccharide, Escherichia coli O111 B4] results in increased expression of MAPK1 protein modified form (PMID 19549798)
- [TNF protein co-treated with IFNG protein co-treated with lipopolysaccharide, Escherichia coli O111 B4] results in increased expression of MAPK3 protein modified form (PMID 19549798)
- [TNF protein co-treated with IFNG protein co-treated with lipopolysaccharide, Escherichia coli O111 B4] results in increased expression of NOS2 mRNA (PMID 19549798)
- [TNF protein co-treated with IFNG protein co-treated with lipopolysaccharide, Escherichia coli O111 B4] results in increased expression of NOS2 protein (PMID 19549798)
- [TNF protein co-treated with IFNG protein co-treated with lipopolysaccharide, Escherichia coli O111 B4] results in increased expression of PTGS2 mRNA (PMID 19549798)
- [TNF protein co-treated with IFNG protein co-treated with lipopolysaccharide, Escherichia coli O111 B4] results in increased expression of PTGS2 protein (PMID 19549798)
- [TNF protein co-treated with IFNG protein co-treated with lipopolysaccharide, Escherichia coli O111 B4] results in increased expression of TNF mRNA (PMID 19549798)
- tofacitinib affects the reaction [[lipopolysaccharide, Escherichia coli O111 B4 co-treated with IFNG protein] results in increased secretion of TNF protein] (PMID 33130239)
- tofacitinib inhibits the reaction [[lipopolysaccharide, Escherichia coli O111 B4 co-treated with IFNG protein] results in increased secretion of IL1B protein] (PMID 33130239)
- verbascose affects the reaction [[lipopolysaccharide, Escherichia coli O111 B4 co-treated with IFNG protein] results in increased secretion of IL1B protein] (PMID 33130239)
- verbascose promotes the reaction [[lipopolysaccharide, Escherichia coli O111 B4 co-treated with IFNG protein] results in increased secretion of TNF protein] (PMID 33130239)
- IkK-16 compound inhibits the reaction [lipopolysaccharide, Escherichia coli O111 B4 inhibits the reaction [lipopolysaccharide, Escherichia coli O111 B4 results in increased expression of IL10 protein]] (PMID 29126656)
- lipopolysaccharide, Escherichia coli O111 B4 inhibits the reaction [lipopolysaccharide, Escherichia coli O111 B4 results in increased expression of IL10 protein] (PMID 29126656)
- Apigenin inhibits the reaction [Diethylhexyl Phthalate inhibits the reaction [lipopolysaccharide, Escherichia coli O111 B4 results in increased expression of IL12B protein]] (PMID 28673093)
- Diethylhexyl Phthalate inhibits the reaction [lipopolysaccharide, Escherichia coli O111 B4 results in increased expression of IL12B protein] (PMID 28673093)
- GW 7647 inhibits the reaction [lipopolysaccharide, Escherichia coli O111 B4 results in increased expression of IL12B protein] (PMID 28673093)
- PPARA protein affects the reaction [Diethylhexyl Phthalate inhibits the reaction [lipopolysaccharide, Escherichia coli O111 B4 results in increased expression of IL12B protein]] (PMID 28673093)
- PRKCA protein affects the reaction [Diethylhexyl Phthalate inhibits the reaction [lipopolysaccharide, Escherichia coli O111 B4 results in increased expression of IL12B protein]] (PMID 28673093)
- PRKCB protein affects the reaction [Diethylhexyl Phthalate inhibits the reaction [lipopolysaccharide, Escherichia coli O111 B4 results in increased expression of IL12B protein]] (PMID 28673093)
- PRKCD protein affects the reaction [Diethylhexyl Phthalate inhibits the reaction [lipopolysaccharide, Escherichia coli O111 B4 results in increased expression of IL12B protein]] (PMID 28673093)
- PRKCG protein affects the reaction [Diethylhexyl Phthalate inhibits the reaction [lipopolysaccharide, Escherichia coli O111 B4 results in increased expression of IL12B protein]] (PMID 28673093)
- TLR4 protein affects the reaction [Diethylhexyl Phthalate inhibits the reaction [lipopolysaccharide, Escherichia coli O111 B4 results in increased expression of IL12B protein]] (PMID 28673093)
- TNFAIP3 protein affects the reaction [Diethylhexyl Phthalate inhibits the reaction [lipopolysaccharide, Escherichia coli O111 B4 results in increased expression of IL12B protein]] (PMID 28673093)
- TNF protein affects the reaction [Diethylhexyl Phthalate inhibits the reaction [lipopolysaccharide, Escherichia coli O111 B4 results in increased expression of IL12B protein]] (PMID 28673093)
- benzyloxycarbonylleucyl-leucyl-leucine aldehyde promotes the reaction [[lipopolysaccharide, Escherichia coli O111 B4 co-treated with sodium arsenite] results in increased expression of IL18 protein] (PMID 34920032)
- Chloroquine promotes the reaction [[lipopolysaccharide, Escherichia coli O111 B4 co-treated with sodium arsenite] results in increased expression of IL18 protein] (PMID 34920032)
- [lipopolysaccharide, Escherichia coli O111 B4 co-treated with benzyloxycarbonylleucyl-leucyl-leucine aldehyde] results in increased expression of IL18 protein (PMID 34920032)
- [lipopolysaccharide, Escherichia coli O111 B4 co-treated with INS protein co-treated with sodium arsenite] results in increased expression of IL18 protein (PMID 34920032)
- [lipopolysaccharide, Escherichia coli O111 B4 co-treated with sodium arsenite] results in increased expression of IL18 protein (PMID 34920032)
- [IL6 protein co-treated with IL1A protein co-treated with TNF protein co-treated with lipopolysaccharide, Escherichia coli O111 B4] results in increased susceptibility to Amiodarone (PMID 19362101)
- [IL6 protein co-treated with IL1A protein co-treated with TNF protein co-treated with lipopolysaccharide, Escherichia coli O111 B4] results in increased susceptibility to Azathioprine (PMID 19362101)
- [IL6 protein co-treated with IL1A protein co-treated with TNF protein co-treated with lipopolysaccharide, Escherichia coli O111 B4] results in increased susceptibility to Benzbromarone (PMID 19362101)
- [IL6 protein co-treated with IL1A protein co-treated with TNF protein co-treated with lipopolysaccharide, Escherichia coli O111 B4] results in increased susceptibility to Chlorpromazine (PMID 19362101)
- [IL6 protein co-treated with IL1A protein co-treated with TNF protein co-treated with lipopolysaccharide, Escherichia coli O111 B4] results in increased susceptibility to Clarithromycin (PMID 19362101)
- [IL6 protein co-treated with IL1A protein co-treated with TNF protein co-treated with lipopolysaccharide, Escherichia coli O111 B4] results in increased susceptibility to Clomipramine (PMID 19362101)
- [IL6 protein co-treated with IL1A protein co-treated with TNF protein co-treated with lipopolysaccharide, Escherichia coli O111 B4] results in increased susceptibility to Demeclocycline (PMID 19362101)
- [IL6 protein co-treated with IL1A protein co-treated with TNF protein co-treated with lipopolysaccharide, Escherichia coli O111 B4] results in increased susceptibility to Diclofenac (PMID 19362101)
- [IL6 protein co-treated with IL1A protein co-treated with TNF protein co-treated with lipopolysaccharide, Escherichia coli O111 B4] results in increased susceptibility to Mexiletine (PMID 19362101)
- [IL6 protein co-treated with IL1A protein co-treated with TNF protein co-treated with lipopolysaccharide, Escherichia coli O111 B4] results in increased susceptibility to Nortriptyline (PMID 19362101)
- [IL6 protein co-treated with IL1A protein co-treated with TNF protein co-treated with lipopolysaccharide, Escherichia coli O111 B4] results in increased susceptibility to Quinine (PMID 19362101)
- [IL6 protein co-treated with IL1A protein co-treated with TNF protein co-treated with lipopolysaccharide, Escherichia coli O111 B4] results in increased susceptibility to Riluzole (PMID 19362101)
- [IL6 protein co-treated with IL1A protein co-treated with TNF protein co-treated with lipopolysaccharide, Escherichia coli O111 B4] results in increased susceptibility to Tretinoin (PMID 19362101)
- [IL6 protein co-treated with IL1A protein co-treated with TNF protein co-treated with lipopolysaccharide, Escherichia coli O111 B4] results in increased susceptibility to trovafloxacin (PMID 19362101)
- [IL6 protein co-treated with IL1A protein co-treated with TNF protein co-treated with lipopolysaccharide, Escherichia coli O111 B4] results in increased susceptibility to Vitamin K 3 (PMID 19362101)
- 3-(5-(2,3-dichlorophenyl)-1H-tetrazol-1-yl)methylpyridine inhibits the reaction [[lipopolysaccharide, Escherichia coli O111 B4 co-treated with Adenosine Triphosphate] results in increased secretion of IL1B protein] (PMID 32721574)
- 3-methyladenine inhibits the reaction [[Arsenic Trioxide co-treated with lipopolysaccharide, Escherichia coli O111 B4] results in increased expression of IL1B protein] (PMID 30237538)
- [Adenosine Triphosphate co-treated with lipopolysaccharide, Escherichia coli O111 B4] results in increased cleavage of IL1B protein (PMID 37001609)
- [Adenosine Triphosphate co-treated with lipopolysaccharide, Escherichia coli O111 B4] results in increased secretion of IL1B protein (PMID 37001609)
- Adenosine Triphosphate promotes the reaction [lipopolysaccharide, Escherichia coli O111 B4 results in increased secretion of IL1B protein] (PMID 32721574)
- alkannin inhibits the reaction [lipopolysaccharide, Escherichia coli O111 B4 results in increased expression of IL1B protein] (PMID 30924981)
- [Arsenic Trioxide co-treated with lipopolysaccharide, Escherichia coli O111 B4] results in increased expression of IL1B protein (PMID 30237538)
- Aspirin inhibits the reaction [[lipopolysaccharide, Escherichia coli O111 B4 co-treated with IL1B protein] results in increased abundance of Dinoprostone] (PMID 14762100)
- benzyloxycarbonylleucyl-leucyl-leucine aldehyde promotes the reaction [[lipopolysaccharide, Escherichia coli O111 B4 co-treated with sodium arsenite] results in increased expression of IL1B protein] (PMID 34920032)
- [Butyrates results in increased acylation of Hyaluronic Acid metabolite] inhibits the reaction [lipopolysaccharide, Escherichia coli O111 B4 results in increased secretion of IL1B protein] (PMID 25053413)
- CA 074 methyl ester inhibits the reaction [[Arsenic Trioxide co-treated with lipopolysaccharide, Escherichia coli O111 B4] results in increased expression of IL1B protein] (PMID 30237538)
- Celecoxib inhibits the reaction [nitroaspirin inhibits the reaction [[lipopolysaccharide, Escherichia coli O111 B4 co-treated with IL1B protein] results in increased expression of SELE protein]] (PMID 14762100)
- Celecoxib promotes the reaction [Aspirin inhibits the reaction [[lipopolysaccharide, Escherichia coli O111 B4 co-treated with IL1B protein] results in increased abundance of Dinoprostone]] (PMID 14762100)
- Celecoxib promotes the reaction [nitroaspirin inhibits the reaction [[lipopolysaccharide, Escherichia coli O111 B4 co-treated with IL1B protein] results in increased abundance of Dinoprostone]] (PMID 14762100)
- Chloroquine promotes the reaction [[lipopolysaccharide, Escherichia coli O111 B4 co-treated with sodium arsenite] results in increased expression of IL1B protein] (PMID 34920032)
- Curcumin inhibits the reaction [lipopolysaccharide, Escherichia coli O111 B4 results in increased secretion of IL1B protein] (PMID 18946510)
- Dexamethasone inhibits the reaction [lipopolysaccharide, Escherichia coli O111 B4 results in increased expression of IL1B protein] (PMID 30924981)
- Dexamethasone inhibits the reaction [lipopolysaccharide, Escherichia coli O111 B4 results in increased secretion of IL1B protein] (PMID 37467946)
- Dithiothreitol inhibits the reaction [nitroaspirin inhibits the reaction [[lipopolysaccharide, Escherichia coli O111 B4 co-treated with IL1B protein] results in increased activity of [NFKB1 protein binds to NFKB1 protein]]] (PMID 14762100)
- ethyl 6-(N-(2-chloro-4-fluorophenyl)sulfamoyl)cyclohex-1-ene-1-carboxylate inhibits the reaction [[lipopolysaccharide, Escherichia coli O111 B4 co-treated with Adenosine Triphosphate] results in increased secretion of IL1B protein] (PMID 32721574)
- fasudil inhibits the reaction [lipopolysaccharide, Escherichia coli O111 B4 results in increased expression of IL1B protein] (PMID 30924981)
- hydroxysafflor yellow A inhibits the reaction [[Adenosine Triphosphate co-treated with lipopolysaccharide, Escherichia coli O111 B4] results in increased cleavage of IL1B protein] (PMID 37001609)
- hydroxysafflor yellow A inhibits the reaction [[Adenosine Triphosphate co-treated with lipopolysaccharide, Escherichia coli O111 B4] results in increased secretion of IL1B protein] (PMID 37001609)
- kaempferol inhibits the reaction [lipopolysaccharide, Escherichia coli O111 B4 results in increased secretion of IL1B protein] (PMID 18946510)
- L 709049 inhibits the reaction [[lipopolysaccharide, Escherichia coli O111 B4 co-treated with Adenosine Triphosphate] results in increased secretion of IL1B protein] (PMID 32721574)
- [lipopolysaccharide, Escherichia coli O111 B4 co-treated with Adenosine Triphosphate] results in increased cleavage of IL1B protein (PMID 38401882)
- [lipopolysaccharide, Escherichia coli O111 B4 co-treated with Adenosine Triphosphate] results in increased secretion of IL1B protein (PMID 32721574)
- [lipopolysaccharide, Escherichia coli O111 B4 co-treated with benzyloxycarbonylleucyl-leucyl-leucine aldehyde] results in increased expression of IL1B protein (PMID 34920032)
- [lipopolysaccharide, Escherichia coli O111 B4 co-treated with IL1B protein] results in increased abundance of Cyclic GMP (PMID 14762100)
- [lipopolysaccharide, Escherichia coli O111 B4 co-treated with IL1B protein] results in increased abundance of Dinoprostone (PMID 14762100)
- [lipopolysaccharide, Escherichia coli O111 B4 co-treated with IL1B protein] results in increased abundance of Nitric Oxide (PMID 14762100)
- [lipopolysaccharide, Escherichia coli O111 B4 co-treated with IL1B protein] results in increased activity of [NFKB1 protein binds to NFKB1 protein] (PMID 14762100)
- [lipopolysaccharide, Escherichia coli O111 B4 co-treated with IL1B protein] results in increased activity of [NFKB1 protein binds to RELA protein] (PMID 14762100)
- [lipopolysaccharide, Escherichia coli O111 B4 co-treated with IL1B protein] results in increased expression of PTGS2 mRNA (PMID 14762100)
- [lipopolysaccharide, Escherichia coli O111 B4 co-treated with IL1B protein] results in increased expression of SELE mRNA (PMID 14762100)
